Pathway: pentose phosphate pathway
Organism: Bordetella parapertussis (strain 12822 / ATCC BAA-587 / NCTC 13253)

Class: Carbohydrate degradation

Sub-pathway: D-ribose 5-phosphate from D-ribulose 5-phosphate (non-oxidative stage)
Step 1 of 1: Ribose-5-phosphate isomerase A, gene rpiA (BPP1700), UniProt Q7W9Q5, EC 5.3.1.6
  aldehydo-D-ribose 5-phosphate = D-ribulose 5-phosphate [RHEA:14657]
  Function: Catalyzes the reversible conversion of ribose-5-phosphate to ribulose 5-phosphate.
  Evidence for the pathway: by sequence model

Sub-pathway: D-glyceraldehyde 3-phosphate and beta-D-fructose 6-phosphate from D-ribose 5-phosphate and D-xylulose 5-phosphate (non-oxidative stage)
Step 2 of 3: Transaldolase, gene tal (BPP1228), UniProt Q7WAY2, EC 2.2.1.2
  D-sedoheptulose 7-phosphate + D-glyceraldehyde 3-phosphate = D-erythrose 4-phosphate + beta-D-fructose 6-phosphate [RHEA:17053]
  Location: Cytoplasm
  Function: Transaldolase involved in the non-oxidative phase in the pentose phosphate pathway. Catalyzes the reversible conversion of sedoheptulose-7-phosphate and D-glyceraldehyde 3-phosphate into erythrose-4-phosphate and beta-D-fructose 6-phosphate. Transaldolase is important for the balance of metabolites in the pentose-phosphate pathway.
  Evidence for the pathway: by sequence model
